Organism: Pseudomonas aeruginosa PAO1
Location: Cytoplasmic Membrane
General function: chromate transport
Specific function: chromate transmembrane transporter activity

Protein: probable transporter (PA4289)